Target: RTP3
Organism: Homo sapiens
Identifier: Q9BQQ7
Protein name: Receptor-transporting protein 3

Regulation collected from pathway and interaction resources:
1. AR (Androgen receptor) regulates transcription of RTP3 [HTRIdb; PMID 20610535]

Intercellular roles and location: intracellular, receptor regulator, transmembrane, transmembrane predicted